DTMP biosynthesis via salvage pathway in Agrobacterium fabrum (strain C58 / ATCC 33970) (Agrobacterium tumefaciens (strain C58))

Class: Pyrimidine metabolism

Sub-pathway: dTMP from thymine
Step 1 of 2: Thymidine phosphorylase, gene deoA (Atu0133), UniProt Q8UJ08, EC 2.4.2.4
  thymidine + phosphate = 2-deoxy-alpha-D-ribose 1-phosphate + thymine [RHEA:16037]
  Function: The enzymes which catalyze the reversible phosphorolysis of pyrimidine nucleosides are involved in the degradation of these compounds and in their utilization as carbon and energy sources, or in the rescue of pyrimidine bases for nucleotide synthesis.
  Evidence for the pathway: by sequence model
